Benzo(a)pyrene (part 7 of 18)
Mus musculus, Comparative Toxicogenomics Database, MeSH D001564

- AHR protein inhibits the reaction [Benzo(a)pyrene results in decreased expression of PIP4K2C mRNA] (PMID 15034205)
- AHR protein inhibits the reaction [Benzo(a)pyrene results in decreased expression of PPP1R3C mRNA] (PMID 15034205)
- AHR protein inhibits the reaction [Benzo(a)pyrene results in decreased expression of PTGFRN mRNA] (PMID 15034205)
- AHR protein inhibits the reaction [Benzo(a)pyrene results in decreased expression of RAB17 mRNA] (PMID 15034205)
- AHR protein inhibits the reaction [Benzo(a)pyrene results in decreased expression of RACGAP1 mRNA] (PMID 15034205)
- AHR protein inhibits the reaction [Benzo(a)pyrene results in decreased expression of RBP1 mRNA] (PMID 15034205)
- AHR protein inhibits the reaction [Benzo(a)pyrene results in decreased expression of RFC5 mRNA] (PMID 15034205)
- AHR protein inhibits the reaction [Benzo(a)pyrene results in decreased expression of RRM1 mRNA] (PMID 15034205)
- AHR protein inhibits the reaction [Benzo(a)pyrene results in decreased expression of SLC43A1 mRNA] (PMID 15034205)
- AHR protein inhibits the reaction [Benzo(a)pyrene results in decreased expression of SNRPD2 mRNA] (PMID 15034205)
- AHR protein inhibits the reaction [Benzo(a)pyrene results in decreased expression of SPEG mRNA] (PMID 15034205)
- AHR protein inhibits the reaction [Benzo(a)pyrene results in decreased expression of TK1 mRNA] (PMID 15034205)
- AHR protein inhibits the reaction [Benzo(a)pyrene results in decreased expression of TPX2 mRNA] (PMID 15034205)
- AHR protein inhibits the reaction [Benzo(a)pyrene results in decreased expression of TUBA1A mRNA] (PMID 15034205)
- AHR protein inhibits the reaction [Benzo(a)pyrene results in decreased expression of TUBA1C mRNA] (PMID 15034205)
- AHR protein inhibits the reaction [Benzo(a)pyrene results in decreased expression of TUBB5 mRNA] (PMID 15034205)
- AHR protein inhibits the reaction [Benzo(a)pyrene results in decreased expression of UBE2C mRNA] (PMID 15034205)
- AHR protein inhibits the reaction [Benzo(a)pyrene results in decreased expression of VLDLR mRNA] (PMID 15034205)
- AHR protein inhibits the reaction [Benzo(a)pyrene results in increased expression of ANKRA2 mRNA] (PMID 15034205)
- AHR protein inhibits the reaction [Benzo(a)pyrene results in increased expression of ANP32B mRNA] (PMID 15034205)
- AHR protein inhibits the reaction [Benzo(a)pyrene results in increased expression of ATL2 mRNA] (PMID 15034205)
- AHR protein inhibits the reaction [Benzo(a)pyrene results in increased expression of ATP6V1G1 mRNA] (PMID 15034205)
- AHR protein inhibits the reaction [Benzo(a)pyrene results in increased expression of B4GALT6 mRNA] (PMID 15034205)
- AHR protein inhibits the reaction [Benzo(a)pyrene results in increased expression of C4BP mRNA] (PMID 15034205)
- AHR protein inhibits the reaction [Benzo(a)pyrene results in increased expression of CAPN7 mRNA] (PMID 15034205)
- AHR protein inhibits the reaction [Benzo(a)pyrene results in increased expression of CDC37L1 mRNA] (PMID 15034205)
- AHR protein inhibits the reaction [Benzo(a)pyrene results in increased expression of CETN2 mRNA] (PMID 15034205)
- AHR protein inhibits the reaction [Benzo(a)pyrene results in increased expression of CHORDC1 mRNA] (PMID 15034205)
- AHR protein inhibits the reaction [Benzo(a)pyrene results in increased expression of CLCN3 mRNA] (PMID 15034205)
- AHR protein inhibits the reaction [Benzo(a)pyrene results in increased expression of CLCN4 mRNA] (PMID 15034205)
- AHR protein inhibits the reaction [Benzo(a)pyrene results in increased expression of CLU mRNA] (PMID 15034205)
- AHR protein inhibits the reaction [Benzo(a)pyrene results in increased expression of CPOX mRNA] (PMID 15034205)
- AHR protein inhibits the reaction [Benzo(a)pyrene results in increased expression of CUL5 mRNA] (PMID 15034205)
- AHR protein inhibits the reaction [Benzo(a)pyrene results in increased expression of DEFA29 mRNA] (PMID 15034205)
- AHR protein inhibits the reaction [Benzo(a)pyrene results in increased expression of DLG1 mRNA] (PMID 15034205)
- AHR protein inhibits the reaction [Benzo(a)pyrene results in increased expression of DTNBP1 mRNA] (PMID 15034205)
- AHR protein inhibits the reaction [Benzo(a)pyrene results in increased expression of DYNLT3 mRNA] (PMID 15034205)
- AHR protein inhibits the reaction [Benzo(a)pyrene results in increased expression of EIF3J2 mRNA] (PMID 15034205)
- AHR protein inhibits the reaction [Benzo(a)pyrene results in increased expression of EIF3M mRNA] (PMID 15034205)
- AHR protein inhibits the reaction [Benzo(a)pyrene results in increased expression of ELOC mRNA] (PMID 15034205)
- AHR protein inhibits the reaction [Benzo(a)pyrene results in increased expression of GEMIN6 mRNA] (PMID 15034205)
- AHR protein inhibits the reaction [Benzo(a)pyrene results in increased expression of GHRL mRNA] (PMID 15034205)
- AHR protein inhibits the reaction [Benzo(a)pyrene results in increased expression of GIMAP3 mRNA] (PMID 15034205)
- AHR protein inhibits the reaction [Benzo(a)pyrene results in increased expression of GPX8 mRNA] (PMID 15034205)
- AHR protein inhibits the reaction [Benzo(a)pyrene results in increased expression of GSTT2 mRNA] (PMID 15034205)
- AHR protein inhibits the reaction [Benzo(a)pyrene results in increased expression of HAUS7 mRNA] (PMID 15034205)
- AHR protein inhibits the reaction [Benzo(a)pyrene results in increased expression of HCCS mRNA] (PMID 15034205)
- AHR protein inhibits the reaction [Benzo(a)pyrene results in increased expression of HMGB2 mRNA] (PMID 15034205)
- AHR protein inhibits the reaction [Benzo(a)pyrene results in increased expression of HOXD12 mRNA] (PMID 15034205)
- AHR protein inhibits the reaction [Benzo(a)pyrene results in increased expression of HSPA1B mRNA] (PMID 15034205)
- AHR protein inhibits the reaction [Benzo(a)pyrene results in increased expression of HSPH1 mRNA] (PMID 15034205)
- AHR protein inhibits the reaction [Benzo(a)pyrene results in increased expression of IFIT3 mRNA] (PMID 15034205)
- AHR protein inhibits the reaction [Benzo(a)pyrene results in increased expression of IKBIP mRNA] (PMID 15034205)
- AHR protein inhibits the reaction [Benzo(a)pyrene results in increased expression of KDM6A mRNA] (PMID 15034205)
- AHR protein inhibits the reaction [Benzo(a)pyrene results in increased expression of LOXL1 mRNA] (PMID 15034205)
- AHR protein inhibits the reaction [Benzo(a)pyrene results in increased expression of METAP2 mRNA] (PMID 15034205)
- AHR protein inhibits the reaction [Benzo(a)pyrene results in increased expression of MFSD2A mRNA] (PMID 15034205)
- AHR protein inhibits the reaction [Benzo(a)pyrene results in increased expression of MGA mRNA] (PMID 15034205)
- AHR protein inhibits the reaction [Benzo(a)pyrene results in increased expression of MPP2 mRNA] (PMID 15034205)
- AHR protein inhibits the reaction [Benzo(a)pyrene results in increased expression of MRPS33 mRNA] (PMID 15034205)
- AHR protein inhibits the reaction [Benzo(a)pyrene results in increased expression of NCOR2 mRNA] (PMID 15034205)
- AHR protein inhibits the reaction [Benzo(a)pyrene results in increased expression of NDFIP1 mRNA] (PMID 15034205)
- AHR protein inhibits the reaction [Benzo(a)pyrene results in increased expression of NEK7 mRNA] (PMID 15034205)
- AHR protein inhibits the reaction [Benzo(a)pyrene results in increased expression of NET1 mRNA] (PMID 15034205)
- AHR protein inhibits the reaction [Benzo(a)pyrene results in increased expression of NPR3 mRNA] (PMID 15034205)
- AHR protein inhibits the reaction [Benzo(a)pyrene results in increased expression of NR1D2 mRNA] (PMID 15034205)
- AHR protein inhibits the reaction [Benzo(a)pyrene results in increased expression of NR3C1 mRNA] (PMID 15034205)
- AHR protein inhibits the reaction [Benzo(a)pyrene results in increased expression of OLFM1 mRNA] (PMID 15034205)
- AHR protein inhibits the reaction [Benzo(a)pyrene results in increased expression of PAIP2 mRNA] (PMID 15034205)
- AHR protein inhibits the reaction [Benzo(a)pyrene results in increased expression of PDGFRB mRNA] (PMID 15034205)
- AHR protein inhibits the reaction [Benzo(a)pyrene results in increased expression of PIN4 mRNA] (PMID 15034205)
- AHR protein inhibits the reaction [Benzo(a)pyrene results in increased expression of PJA2 mRNA] (PMID 15034205)
- AHR protein inhibits the reaction [Benzo(a)pyrene results in increased expression of PLEKHA3 mRNA] (PMID 15034205)
- AHR protein inhibits the reaction [Benzo(a)pyrene results in increased expression of PSAP mRNA] (PMID 15034205)
- AHR protein inhibits the reaction [Benzo(a)pyrene results in increased expression of RAB27B mRNA] (PMID 15034205)
- AHR protein inhibits the reaction [Benzo(a)pyrene results in increased expression of RANBP2 mRNA] (PMID 15034205)
- AHR protein inhibits the reaction [Benzo(a)pyrene results in increased expression of RB1CC1 mRNA] (PMID 15034205)
- AHR protein inhibits the reaction [Benzo(a)pyrene results in increased expression of RBMX mRNA] (PMID 15034205)
- AHR protein inhibits the reaction [Benzo(a)pyrene results in increased expression of RPL23 mRNA] (PMID 15034205)
- AHR protein inhibits the reaction [Benzo(a)pyrene results in increased expression of SARAF mRNA] (PMID 15034205)
- AHR protein inhibits the reaction [Benzo(a)pyrene results in increased expression of SCP2-PS2 mRNA] (PMID 15034205)
- AHR protein inhibits the reaction [Benzo(a)pyrene results in increased expression of SEH1L mRNA] (PMID 15034205)
- AHR protein inhibits the reaction [Benzo(a)pyrene results in increased expression of SELENOK mRNA] (PMID 15034205)
- AHR protein inhibits the reaction [Benzo(a)pyrene results in increased expression of SERP1 mRNA] (PMID 15034205)
- AHR protein inhibits the reaction [Benzo(a)pyrene results in increased expression of SGPP1 mRNA] (PMID 15034205)
- AHR protein inhibits the reaction [Benzo(a)pyrene results in increased expression of SLC1A1 mRNA] (PMID 15034205)
- AHR protein inhibits the reaction [Benzo(a)pyrene results in increased expression of SNRPF mRNA] (PMID 15034205)
- AHR protein inhibits the reaction [Benzo(a)pyrene results in increased expression of SNX6 mRNA] (PMID 15034205)
- AHR protein inhibits the reaction [Benzo(a)pyrene results in increased expression of SPOP mRNA] (PMID 15034205)
- AHR protein inhibits the reaction [Benzo(a)pyrene results in increased expression of SRP19 mRNA] (PMID 15034205)
- AHR protein inhibits the reaction [Benzo(a)pyrene results in increased expression of TCF3 mRNA] (PMID 15034205)
- AHR protein inhibits the reaction [Benzo(a)pyrene results in increased expression of TGFB3 mRNA] (PMID 15034205)
- AHR protein inhibits the reaction [Benzo(a)pyrene results in increased expression of TM9SF3 mRNA] (PMID 15034205)
- AHR protein inhibits the reaction [Benzo(a)pyrene results in increased expression of TMEM184C mRNA] (PMID 15034205)
- AHR protein inhibits the reaction [Benzo(a)pyrene results in increased expression of TMEM33 mRNA] (PMID 15034205)
- AHR protein inhibits the reaction [Benzo(a)pyrene results in increased expression of TNFRSF10B mRNA] (PMID 15034205)
- AHR protein inhibits the reaction [Benzo(a)pyrene results in increased expression of TTF1 mRNA] (PMID 15034205)
- AHR protein inhibits the reaction [Benzo(a)pyrene results in increased expression of TULP4 mRNA] (PMID 15034205)
- AHR protein inhibits the reaction [Benzo(a)pyrene results in increased expression of UBE2A mRNA] (PMID 15034205)
- AHR protein inhibits the reaction [Benzo(a)pyrene results in increased expression of UBE2B mRNA] (PMID 15034205)
- AHR protein inhibits the reaction [Benzo(a)pyrene results in increased expression of UBE2V2 mRNA] (PMID 15034205)
- AHR protein inhibits the reaction [Benzo(a)pyrene results in increased expression of USP15 mRNA] (PMID 15034205)
- AHR protein inhibits the reaction [Benzo(a)pyrene results in increased expression of UTP3 mRNA] (PMID 15034205)
- AHR protein inhibits the reaction [Benzo(a)pyrene results in increased expression of VAMP4 mRNA] (PMID 15034205)
- AHR protein inhibits the reaction [Benzo(a)pyrene results in increased expression of WBP4 mRNA] (PMID 15034205)
- AHR protein inhibits the reaction [Benzo(a)pyrene results in increased expression of XRN1 mRNA] (PMID 15034205)
- AHR protein inhibits the reaction [Benzo(a)pyrene results in increased expression of ZDHHC20 mRNA] (PMID 15034205)
- AHR protein inhibits the reaction [Benzo(a)pyrene results in increased expression of ZEB1 mRNA] (PMID 15034205)
- AHR protein inhibits the reaction [Benzo(a)pyrene results in increased expression of ZFP131 mRNA] (PMID 15034205)
- AHR protein inhibits the reaction [Benzo(a)pyrene results in increased expression of ZFP704 mRNA] (PMID 15034205)
- AHR protein promotes the reaction [Benzo(a)pyrene results in decreased expression of ARL6IP6 mRNA] (PMID 15034205)
- AHR protein promotes the reaction [Benzo(a)pyrene results in decreased expression of BMPR1B mRNA] (PMID 15034205)
- AHR protein promotes the reaction [Benzo(a)pyrene results in decreased expression of CAPN15 mRNA] (PMID 15034205)
- AHR protein promotes the reaction [Benzo(a)pyrene results in decreased expression of CCN2 mRNA] (PMID 15034205)
- AHR protein promotes the reaction [Benzo(a)pyrene results in decreased expression of CCN5 mRNA] (PMID 15034205)
- AHR protein promotes the reaction [Benzo(a)pyrene results in decreased expression of CFLAR mRNA] (PMID 15034205)
- AHR protein promotes the reaction [Benzo(a)pyrene results in decreased expression of CHM mRNA] (PMID 15034205)
- AHR protein promotes the reaction [Benzo(a)pyrene results in decreased expression of COL8A1 mRNA] (PMID 15034205)
- AHR protein promotes the reaction [Benzo(a)pyrene results in decreased expression of COMMD8 mRNA] (PMID 15034205)
- AHR protein promotes the reaction [Benzo(a)pyrene results in decreased expression of COX6C mRNA] (PMID 15034205)
- AHR protein promotes the reaction [Benzo(a)pyrene results in decreased expression of COXFA4 mRNA] (PMID 15034205)
- AHR protein promotes the reaction [Benzo(a)pyrene results in decreased expression of CRIM1 mRNA] (PMID 15034205)
- AHR protein promotes the reaction [Benzo(a)pyrene results in decreased expression of CTBP2 mRNA] (PMID 15034205)
- AHR protein promotes the reaction [Benzo(a)pyrene results in decreased expression of D1PAS1 mRNA] (PMID 15034205)
- AHR protein promotes the reaction [Benzo(a)pyrene results in decreased expression of DIAPH3 mRNA] (PMID 15034205)
- AHR protein promotes the reaction [Benzo(a)pyrene results in decreased expression of EOMES mRNA] (PMID 15034205)
- AHR protein promotes the reaction [Benzo(a)pyrene results in decreased expression of EVI5 mRNA] (PMID 15034205)
- AHR protein promotes the reaction [Benzo(a)pyrene results in decreased expression of FBXL3 mRNA] (PMID 15034205)
- AHR protein promotes the reaction [Benzo(a)pyrene results in decreased expression of FDX1 mRNA] (PMID 15034205)
- AHR protein promotes the reaction [Benzo(a)pyrene results in decreased expression of FKBP3 mRNA] (PMID 15034205)
- AHR protein promotes the reaction [Benzo(a)pyrene results in decreased expression of GMFB mRNA] (PMID 15034205)
- AHR protein promotes the reaction [Benzo(a)pyrene results in decreased expression of GNG10 mRNA] (PMID 15034205)
- AHR protein promotes the reaction [Benzo(a)pyrene results in decreased expression of GNG12 mRNA] (PMID 15034205)
- AHR protein promotes the reaction [Benzo(a)pyrene results in decreased expression of GPR3 mRNA] (PMID 15034205)
- AHR protein promotes the reaction [Benzo(a)pyrene results in decreased expression of GSK3B mRNA] (PMID 15034205)
- AHR protein promotes the reaction [Benzo(a)pyrene results in decreased expression of HSP90AA1 mRNA] (PMID 15034205)
- AHR protein promotes the reaction [Benzo(a)pyrene results in decreased expression of IGF1 mRNA] (PMID 15034205)
- AHR protein promotes the reaction [Benzo(a)pyrene results in decreased expression of IGF1R mRNA] (PMID 15034205)
- AHR protein promotes the reaction [Benzo(a)pyrene results in decreased expression of IGFBP7 mRNA] (PMID 15034205)
- AHR protein promotes the reaction [Benzo(a)pyrene results in decreased expression of KPNA3 mRNA] (PMID 15034205)
- AHR protein promotes the reaction [Benzo(a)pyrene results in decreased expression of MAN1A mRNA] (PMID 15034205)
- AHR protein promotes the reaction [Benzo(a)pyrene results in decreased expression of MAN2A1 mRNA] (PMID 15034205)
- AHR protein promotes the reaction [Benzo(a)pyrene results in decreased expression of MPDZ mRNA] (PMID 15034205)
- AHR protein promotes the reaction [Benzo(a)pyrene results in decreased expression of MYO5B mRNA] (PMID 15034205)
- AHR protein promotes the reaction [Benzo(a)pyrene results in decreased expression of NUPR1 mRNA] (PMID 15034205)
- AHR protein promotes the reaction [Benzo(a)pyrene results in decreased expression of OSR1 mRNA] (PMID 15034205)
- AHR protein promotes the reaction [Benzo(a)pyrene results in decreased expression of PAFAH1B1 mRNA] (PMID 15034205)
- AHR protein promotes the reaction [Benzo(a)pyrene results in decreased expression of PGCP mRNA] (PMID 15034205)
- AHR protein promotes the reaction [Benzo(a)pyrene results in decreased expression of PIKFYVE mRNA] (PMID 15034205)
- AHR protein promotes the reaction [Benzo(a)pyrene results in decreased expression of PLSCR2 mRNA] (PMID 15034205)
- AHR protein promotes the reaction [Benzo(a)pyrene results in decreased expression of PRPF40A mRNA] (PMID 15034205)
- AHR protein promotes the reaction [Benzo(a)pyrene results in decreased expression of PTPRD mRNA] (PMID 15034205)
- AHR protein promotes the reaction [Benzo(a)pyrene results in decreased expression of RAB27B mRNA] (PMID 15034205)
- AHR protein promotes the reaction [Benzo(a)pyrene results in decreased expression of REV3L mRNA] (PMID 15034205)
- AHR protein promotes the reaction [Benzo(a)pyrene results in decreased expression of RND3 mRNA] (PMID 15034205)
- AHR protein promotes the reaction [Benzo(a)pyrene results in decreased expression of RNF2 mRNA] (PMID 15034205)
- AHR protein promotes the reaction [Benzo(a)pyrene results in decreased expression of S100A10 mRNA] (PMID 15034205)
- AHR protein promotes the reaction [Benzo(a)pyrene results in decreased expression of S100A4 mRNA] (PMID 15034205)
- AHR protein promotes the reaction [Benzo(a)pyrene results in decreased expression of SEC23A mRNA] (PMID 15034205)
- AHR protein promotes the reaction [Benzo(a)pyrene results in decreased expression of SERF1 mRNA] (PMID 15034205)
- AHR protein promotes the reaction [Benzo(a)pyrene results in decreased expression of SMC1A mRNA] (PMID 15034205)
- AHR protein promotes the reaction [Benzo(a)pyrene results in decreased expression of SNRPE mRNA] (PMID 15034205)
- AHR protein promotes the reaction [Benzo(a)pyrene results in decreased expression of SOX4 mRNA] (PMID 15034205)
- AHR protein promotes the reaction [Benzo(a)pyrene results in decreased expression of SRP9 mRNA] (PMID 15034205)
- AHR protein promotes the reaction [Benzo(a)pyrene results in decreased expression of STX4A mRNA] (PMID 15034205)
- AHR protein promotes the reaction [Benzo(a)pyrene results in decreased expression of SUMO1 mRNA] (PMID 15034205)
- AHR protein promotes the reaction [Benzo(a)pyrene results in decreased expression of SUZ12 mRNA] (PMID 15034205)
- AHR protein promotes the reaction [Benzo(a)pyrene results in decreased expression of TDRD1 mRNA] (PMID 15034205)
- AHR protein promotes the reaction [Benzo(a)pyrene results in decreased expression of TGFB2 mRNA] (PMID 15034205)
- AHR protein promotes the reaction [Benzo(a)pyrene results in decreased expression of THBS1 mRNA] (PMID 15034205)
- AHR protein promotes the reaction [Benzo(a)pyrene results in decreased expression of THRB mRNA] (PMID 15034205)
- AHR protein promotes the reaction [Benzo(a)pyrene results in decreased expression of TIMM8A1 mRNA] (PMID 15034205)
- AHR protein promotes the reaction [Benzo(a)pyrene results in decreased expression of TIMP3 mRNA] (PMID 15034205)
- AHR protein promotes the reaction [Benzo(a)pyrene results in decreased expression of TPT1 mRNA] (PMID 15034205)
- AHR protein promotes the reaction [Benzo(a)pyrene results in decreased expression of TUG1 mRNA] (PMID 15034205)
- AHR protein promotes the reaction [Benzo(a)pyrene results in decreased expression of ZC3H15 mRNA] (PMID 15034205)
- AHR protein promotes the reaction [Benzo(a)pyrene results in decreased expression of ZFP90 mRNA] (PMID 15034205)
- AHR protein promotes the reaction [Benzo(a)pyrene results in decreased expression of ZFX mRNA] (PMID 15034205)
- AHR protein promotes the reaction [Benzo(a)pyrene results in increased activity of CRYZ protein] (PMID 15297030)
- AHR protein promotes the reaction [Benzo(a)pyrene results in increased expression of ARFGAP2 mRNA] (PMID 15034205)
- AHR protein promotes the reaction [Benzo(a)pyrene results in increased expression of CCSER2 mRNA] (PMID 15034205)
- AHR protein promotes the reaction [Benzo(a)pyrene results in increased expression of CHMP3 mRNA] (PMID 15034205)
- AHR protein promotes the reaction [Benzo(a)pyrene results in increased expression of CYP1A1 mRNA] (PMID 11577022)
- AHR protein promotes the reaction [Benzo(a)pyrene results in increased expression of CYP1B1 protein] (PMID 11577022)
- AHR protein promotes the reaction [Benzo(a)pyrene results in increased expression of ENDOD1 mRNA] (PMID 15034205)
- AHR protein promotes the reaction [Benzo(a)pyrene results in increased expression of FABP4 mRNA] (PMID 15034205)
- AHR protein promotes the reaction [Benzo(a)pyrene results in increased expression of FUNDC1 mRNA] (PMID 15034205)
- AHR protein promotes the reaction [Benzo(a)pyrene results in increased expression of GSTA4 mRNA] (PMID 15034205)
- AHR protein promotes the reaction [Benzo(a)pyrene results in increased expression of GSTM1 mRNA] (PMID 15034205)
- AHR protein promotes the reaction [Benzo(a)pyrene results in increased expression of GSTP1 mRNA] (PMID 15034205)
- AHR protein promotes the reaction [Benzo(a)pyrene results in increased expression of GTF3A mRNA] (PMID 15034205)
- AHR protein promotes the reaction [Benzo(a)pyrene results in increased expression of IER3 mRNA] (PMID 15034205)
- AHR protein promotes the reaction [Benzo(a)pyrene results in increased expression of NAA30 mRNA] (PMID 15034205)
- AHR protein promotes the reaction [Benzo(a)pyrene results in increased expression of NCBP2 mRNA] (PMID 15034205)
- AHR protein promotes the reaction [Benzo(a)pyrene results in increased expression of NDUFA6 mRNA] (PMID 15034205)
- AHR protein promotes the reaction [Benzo(a)pyrene results in increased expression of PHLDA1 mRNA] (PMID 15034205)
- AHR protein promotes the reaction [Benzo(a)pyrene results in increased expression of PINX1 mRNA] (PMID 15034205)
- AHR protein promotes the reaction [Benzo(a)pyrene results in increased expression of PMM1 mRNA] (PMID 15034205)
- AHR protein promotes the reaction [Benzo(a)pyrene results in increased expression of PPP2R5D mRNA] (PMID 15034205)
- AHR protein promotes the reaction [Benzo(a)pyrene results in increased expression of RFC5 mRNA] (PMID 15034205)
- AHR protein promotes the reaction [Benzo(a)pyrene results in increased expression of SERPINE1 mRNA] (PMID 15034205)
- AHR protein promotes the reaction [Benzo(a)pyrene results in increased expression of SERTAD1 mRNA] (PMID 15034205)
- AHR protein promotes the reaction [Benzo(a)pyrene results in increased expression of SLC25A5 mRNA] (PMID 15034205)
- AHR protein promotes the reaction [Benzo(a)pyrene results in increased expression of SQOR mRNA] (PMID 15034205)
- AHR protein promotes the reaction [Benzo(a)pyrene results in increased expression of SQSTM1 mRNA] (PMID 15034205)
- AHR protein promotes the reaction [Benzo(a)pyrene results in increased expression of STMN1 mRNA] (PMID 15034205)
- AHR protein promotes the reaction [Benzo(a)pyrene results in increased expression of TALDO1 mRNA] (PMID 15034205)
- AHR protein promotes the reaction [Benzo(a)pyrene results in increased expression of TMX2 mRNA] (PMID 15034205)
- AHR protein promotes the reaction [Benzo(a)pyrene results in increased expression of TXNRD1 mRNA] (PMID 15034205)
- AHR protein promotes the reaction [Benzo(a)pyrene results in increased expression of UGT1A6A mRNA] (PMID 15034205)
- AHR protein promotes the reaction [Benzo(a)pyrene results in increased expression of VNN1 mRNA] (PMID 15034205)
- AHR protein promotes the reaction [Benzo(a)pyrene results in increased expression of YKT6 mRNA] (PMID 15034205)
- AHR protein promotes the reaction [Benzo(a)pyrene results in increased expression of ZFP36 mRNA] (PMID 15034205)
- AHR protein results in increased susceptibility to Benzo(a)pyrene (PMID 21995607)
- AHR results in increased susceptibility to Benzo(a)pyrene (PMID 20570779, 21803694)
- [alpha-naphthoflavone binds to and results in decreased activity of AHR protein] which results in decreased susceptibility to Benzo(a)pyrene (PMID 9006915)
- alpha-naphthoflavone inhibits the reaction [AHR protein promotes the reaction [Benzo(a)pyrene results in increased expression of CYP1B1 mRNA]] (PMID 11577022)
- [arsenite co-treated with Benzo(a)pyrene] results in decreased expression of AHR mRNA (PMID 15894712)
- [Azacitidine co-treated with Butyrates] inhibits the reaction [Chromium inhibits the reaction [Benzo(a)pyrene promotes the reaction [AHR protein binds to CYP1A1 promoter]]] (PMID 17682057)
- Azacitidine inhibits the reaction [Chromium inhibits the reaction [Benzo(a)pyrene promotes the reaction [AHR protein binds to CYP1A1 promoter]]] (PMID 17682057)
- Benzo(a)pyrene affects the reaction [AHR protein binds to AVP promoter] (PMID 19654925)
- Benzo(a)pyrene affects the reaction [AHR protein binds to CDH4 promoter] (PMID 19654925)
- Benzo(a)pyrene affects the reaction [AHR protein binds to CNMD promoter] (PMID 19654925)
- Benzo(a)pyrene affects the reaction [AHR protein binds to EBF1 promoter] (PMID 19654925)
- Benzo(a)pyrene affects the reaction [AHR protein binds to ESRRG promoter] (PMID 19654925)
- Benzo(a)pyrene affects the reaction [AHR protein binds to FLT1 promoter] (PMID 19654925)
- Benzo(a)pyrene affects the reaction [AHR protein binds to FOXB1 promoter] (PMID 19654925)
- Benzo(a)pyrene affects the reaction [AHR protein binds to FOXC2 promoter] (PMID 19654925)
- Benzo(a)pyrene affects the reaction [AHR protein binds to FOXG1 promoter] (PMID 19654925)
- Benzo(a)pyrene affects the reaction [AHR protein binds to FOXO3 promoter] (PMID 19654925)
- Benzo(a)pyrene affects the reaction [AHR protein binds to GBX2 promoter] (PMID 19654925)
- Benzo(a)pyrene affects the reaction [AHR protein binds to HHIP promoter] (PMID 19654925)
- Benzo(a)pyrene affects the reaction [AHR protein binds to HOXA4 promoter] (PMID 19654925)
- Benzo(a)pyrene affects the reaction [AHR protein binds to HOXB13 promoter] (PMID 19654925)
- Benzo(a)pyrene affects the reaction [AHR protein binds to HOXB7 promoter] (PMID 19654925)
- Benzo(a)pyrene affects the reaction [AHR protein binds to HPRT1 promoter] (PMID 19654925)
- Benzo(a)pyrene affects the reaction [AHR protein binds to ITGB5 promoter] (PMID 19654925)
- Benzo(a)pyrene affects the reaction [AHR protein binds to JUN promoter] (PMID 19654925)
- Benzo(a)pyrene affects the reaction [AHR protein binds to KLF5 promoter] (PMID 19654925)
- Benzo(a)pyrene affects the reaction [AHR protein binds to MAPK7 promoter] (PMID 19654925)
- Benzo(a)pyrene affects the reaction [AHR protein binds to NR2F1 promoter] (PMID 19654925)
- Benzo(a)pyrene affects the reaction [AHR protein binds to PAX4 promoter] (PMID 19654925)
- Benzo(a)pyrene affects the reaction [AHR protein binds to PROX1 promoter] (PMID 19654925)
- Benzo(a)pyrene affects the reaction [AHR protein binds to SERTAD2 promoter] (PMID 19654925)
- Benzo(a)pyrene affects the reaction [AHR protein binds to SLIT2 promoter] (PMID 19654925)
- Benzo(a)pyrene affects the reaction [AHR protein binds to SUPT4H1 promoter] (PMID 19654925)
- Benzo(a)pyrene affects the reaction [AHR protein binds to TGIF2 promoter] (PMID 19654925)
- Benzo(a)pyrene affects the reaction [AHR protein binds to WNT9A promoter] (PMID 19654925)
- Benzo(a)pyrene affects the reaction [AHR protein binds to ZIC2 promoter] (PMID 19654925)
- Benzo(a)pyrene binds to and affects the localization of AHR protein (PMID 21292640)
- [Benzo(a)pyrene binds to and affects the localization of AHR protein] promotes the reaction [[AHR protein binds to CYP1A1 enhancer] which results in increased expression of CYP1A1 mRNA] (PMID 21292640)
- [Benzo(a)pyrene binds to and affects the localization of AHR protein] which results in increased expression of CYP1A1 mRNA (PMID 21292640)
- Benzo(a)pyrene binds to and results in increased activity of AHR protein (PMID 12884409, 15037607, 18835618)
- [Benzo(a)pyrene binds to and results in increased activity of AHR protein] which results in increased expression of CYP1A1 protein (PMID 12884409)
